Pathway: tRNA-queuosine biosynthesis
Organism: Shigella sonnei (strain Ss046)

Class: tRNA modification

Member: S-adenosylmethionine:tRNA ribosyltransferase-isomerase, gene queA (SSON_0382), UniProt Q3Z504, EC 2.4.99.17
  7-aminomethyl-7-carbaguanosine(34) in tRNA + S-adenosyl-L-methionine = epoxyqueuosine(34) in tRNA + adenine + L-methionine + 2 H(+) [RHEA:32155]
  Location: Cytoplasm
  Evidence for the pathway: by sequence model
Member: NADPH-dependent 7-cyano-7-deazaguanine reductase, gene queF (SSON_2951), UniProt Q3YY62, EC 1.7.1.13
  7-aminomethyl-7-carbaguanine + 2 NADP(+) = 7-cyano-7-carbaguanine + 2 NADPH + 3 H(+) [RHEA:13409]
  Location: Cytoplasm
  Evidence for the pathway: by sequence model
Member: Queuine tRNA-ribosyltransferase, gene tgt (SSON_0383), UniProt Q3Z503, EC 2.4.2.29
  7-aminomethyl-7-carbaguanine + guanosine(34) in tRNA = 7-aminomethyl-7-carbaguanosine(34) in tRNA + guanine [RHEA:24104]
  Cofactors: Zn(2+)
  Evidence for the pathway: by sequence model
